Pathway figure: Targeting cancer by binding iron: Dissecting cellular signaling pathways
Paper: Targeting cancer by binding iron: Dissecting cellular signaling pathways. Goldie Y.L. Lui, et al. Oncotarget. 2015 Aug 7;6(22):18748-18779. PMC4662454, Figure 6
Candidate Homo sapiens genes, from OCR of the figure and alias matching: RPTOR, EIF2AK3, MTOR

Caption: Autophagy involves the formation of double-membrane vesicles from phagophores, i.e., autophagosomes, which engulf cytoplasmic contents and organelles. Fusion of the autophagosome with a lysosome forms an autolysosome that results in the degradation of its contents, nutrient recycling and autophagic cell survival. However, prolonged autophagy in certain settings can also lead to non-apoptotic autophagic cell death. Two core regulators of autophagy include the PERK/eIF2α pathway that is activated by endoplasmic reticulum (ER) stress, and the PI3K/AKT/mTORC1 pathway. Iron chelators have been demonstrated to modulate both these pathways and subsequent autophagic processes, and also enhance expression of LC3-II, which is recruited to autophagosomal membranes during induction of autophagy (see text for more details). Molecules negatively regulated by iron chelators are indicated by red boxes, and those positively regulated are indicated by green boxes.
